# PIK3R5, phosphoinositide-3-kinase, regulatory subunit 5 (Homo sapiens)

Lipid-related gene in the LIPID MAPS Proteome Database (LMP003345). Gene ID 23533. UniProt Q8WYR1.

Synonyms: F730038I15Rik; FOAP-2; P101-PI3K; p101
Map Location: 17p13.1
Summary: Phosphatidylinositol 3-kinases (PI3Ks) phosphorylate the inositol ring of phosphatidylinositol at the 3-prime position, and play important roles in cell growth, proliferation, differentiation, motility, survival and intracellular trafficking. The PI3Ks are divided into three classes: I, II and III, and only the class I PI3Ks are involved in oncogenesis. This gene encodes the 101 kD regulatory subunit of the class I PI3K gamma complex, which is a dimeric enzyme, consisting of a 110 kD catalytic subunit gamma and a regulatory subunit of either 55, 87 or 101 kD. This protein recruits the catalytic subunit from the cytosol to the plasma membrane through high-affinity interaction with G-beta-gamma proteins. Multiple alternatively spliced transcript variants encoding two distinct isoforms have been found. [provided by RefSeq, Oct 2011]
Disease: Ataxia-oculomotor apraxia 3 (AOA3) [MIM
Enzyme Regulation: Greatly activated by G gamma proteins.
Function: Regulatory subunit of the PI3K gamma complex. Required for recruitment of the catalytic subunit to the plasma membrane via interaction with beta-gamma G protein dimers. Required for G protein-mediated activation of PIK3CG (By similarity).
Subcellular Location: Nucleus . Cytoplasm {ECO
Subunit: Heterodimer of a catalytic subunit (PIK3CG/p120) and a regulatory (PIK3R5a/p101) subunit. Interacts with beta-gamma G protein dimers.
Tissue Specificity: Ubiquitously expressed with high expression in fetal brain compared to adult brain. Abundant expression is observed in cerebellum, cerebral cortex, cerebral meninges, and vermis cerebelli. {ECO
KEGG pathways: AMPK signaling pathway; Signaling pathways regulating pluripotency of stem cells; cAMP signaling pathway; cGMP-PKG signaling pathway
GO function: 1-phosphatidylinositol-3-kinase regulator activity (IEA); G-protein beta/gamma-subunit complex binding (ISS)
GO process: G-protein coupled receptor signaling pathway (ISS); blood coagulation (TAS); cell death (IEA); phosphatidylinositol 3-kinase signaling (ISS); phosphatidylinositol biosynthetic process (TAS); phospholipid metabolic process (TAS); platelet activation (TAS); positive regulation of MAP kinase activity (ISS); positive regulation of protein kinase B signaling (ISS); small molecule metabolic process (TAS)
GO component: cytoplasm (ISS); cytosol (TAS); membrane (ISS); nucleus (IEA); phosphatidylinositol 3-kinase complex, class IB (ISS)
Domains: Phosphoinositide 3-kinase regulatory subunit 5/6